Paper: PMC4729195
Pathway figure: Synthesis of EPO(79–166)
